Regulon: LysR regulon
Organism: Erwinia amylovora ATCC 49946
Source: RegPrecise 3
Regulator type: Transcription factor
Size: 2 genes in 2 operons
Method: comparative genomics reconstruction; positions are relative to the first gene's start codon
Biological process: Lysine biosynthesis
Effector: LL-2,6-Diaminopimelate
Regulator family: LysR
Regulator locus tag: EAM_2772
Regulog: LysR - Enterobacteriales

Regulated operons:
Operon lysA
  Site: CATATCATGGATGAATAG at -94 (score 4.6)
  lysA (EAM_2771): Diaminopimelate decarboxylase (EC 4.1.1.20)
Operon lysR
  Site: CTATTCATCCATGATATG at -50 (score 4.6)
  lysR (EAM_2772): Transcriptional activator protein LysR
